RBBP7: pathway-derived functional interactions
Reactome functional interaction network. Organism: Homo sapiens.

RBBP7 acts on [activation] GLI3, TAF1A, TAF1B, TAF1C, TAF1D, TBP, UBTF.
RBBP7 acts on [catalysis, same complex, shared input] H3-3A, H3C1, H3C15, H4C1.
RBBP7 inhibits (-) [inhibition, same complex, shared input] SMAD2, SMAD4.
RBBP7 inhibits (-) [inhibition] GLI1, SMAD3.
RBBP7 inhibits (-) and is acted on by [activation, inhibition, same complex, shared input] EBF2, HNRNPU.
RBBP7 inhibits (-) and is acted on by [activation, inhibition, same complex] RXRA.
RBBP7 inhibits (-) and is acted on by [activation, inhibition, shared input] CREBBP, EP300.
RBBP7 inhibits (-) and is acted on by [activation, inhibition] ARRB2, ATF2, CITED1, EGR1, MAF1, PPARG, PPARGC1A, SMO, TP53.
RBBP7 is acted on by [activation, same complex, same reaction] HDAC3.
RBBP7 is acted on by [activation, same complex, shared input] NCOR1.
RBBP7 is acted on by [activation] GPS2, HOXA1, NCOR2, TBL1X, TBL1XR1.
RBBP7 is acted on by [catalysis, shared input] ASH2L, DPY30, KDM6A, KMT2C, KMT2D, NCOA6, PAGR1, PAXIP1, RBBP5, WDR5.
RBBP7 is acted on by [catalysis] COPS2, COPS3, COPS4, COPS5, COPS6, COPS7A, COPS7B, COPS8, GPS1.
RBBP7 is functionally linked, without direction, to [same complex, same reaction, shared input] CHD3, CHD4, HDAC1, HDAC2, MBD3, MTA2, RBBP4, SAP18, SAP30, ZNF423.
RBBP7 is functionally linked, without direction, to [same complex, same reaction] ARID4A, ARID4B, BRMS1, MTA1, MTA3, SAP30L, SUDS3.
RBBP7 is functionally linked, without direction, to [same complex, shared input] ACTB, ACTL6A, ARID1A, ARID1B, BCL7A, BCL7B, BCL7C, C19ORF84, CAND1, CBX1, CCDC22, CENPC, CENPH, CENPI, CENPK, CENPL, CENPM, CENPN, CENPO, CENPP, CENPQ, CENPS, CENPT, CENPU, CENPW, CENPX, COMMD1, DAXX, DNMT1, DNMT3A, DNMT3B, DNMT3L, DPF1, DPF2, DPF3, E2F6, EED, EHMT2, EPC1, ERCC6, EZH2, GATA1, GATAD2A, GATAD2B, ITGB3BP, KNL1, MAX, MBD2, MBD3L2, MIS18A, MIS18BP1, MXD1, NEDD8, OIP5, PIWIL4, PML, SALL4, SIN3A, SIN3B, SMARCA2, SMARCA4, SMARCB1, SMARCC1, SMARCC2, SMARCD1, SMARCD2, SMARCD3, SMARCE1, SPOCD1, SS18, SS18L1, SUZ12, TFDP1, TTF1, UBE2M, UBE3A, ZFPM1, ZNF93.
RBBP7 is functionally linked, without direction, to [same complex] AEBP2, AJUBA, CENPA, CTBP1, CTCF, CUL4A, CUL4B, DDB1, HAT1, HJURP, JARID2, MTF2, NPM1, PCGF2, PHF1, PHF19, RARA, RARB, RARG, RBX1, RUVBL1, SKI, SKIL, SUFU, TGIF1, YY1, ZNFX1.
RBBP7 is functionally linked, without direction, to [same reaction] HDAC5, HDAC7, HMG20B, JUN, KDM1A, MECOM, NR2E1, PHF21A, RCOR1, REST, SNAI1, SNAI2.
RBBP7 is functionally linked, without direction, to [shared input] NCOA3, PAX6, POLR2A, POLR2B, POLR2C, POLR2D, POLR2E, POLR2F, POLR2G, POLR2H, POLR2I, POLR2J, POLR2K, POLR2L, PRMT5, RSF1, SMARCA5, WDR77.
RBBP7 is inhibited by (-) [inhibition, same complex, shared input] TRIM28.